# ATP5PO
Organism: Homo sapiens
Identifier: P48047
Protein name: ATP synthase peripheral stalk subunit OSCP, mitochondrial

Regulation collected from pathway and interaction resources:
- PPIF (Peptidyl-prolyl cis-trans isomerase F, mitochondrial) activates ATP5PO [SIGNOR; PMID 32814770]
- AR (Androgen receptor) regulates transcription of ATP5PO [HTRIdb; PMID 20610535]
- Binding partners, no direction known: CEP70 [HuRI, IntAct; PMID 25416956, 32296183]

Intercellular roles and location: intracellular